Drug group: ABCB1 substrate
KEGG drug group DG01665

Class:
* Transporter substrate

Members:
* Odevixibat
* D11716  Odevixibat (USAN)
* D13092  Odevixibat hydrate (JAN)  <JP/US>
* D02554  Rifaximin (JAN/USAN/INN)  <JP/US>
* Loperamide
* D08144  Loperamide (INN)
* D00729  Loperamide hydrochloride (JAN/USP)  <JP/US>
* D07113  Loperamide oxide (INN)
* D10264  Linagliptin and metformin hydrochloride  <US>
* D10588  Empagliflozin and linagliptin  <JP/US>
* D09592  Canagliflozin (USAN/INN); Canagliflozin hydrate (JAN)  <JP/US>
* D10459  Empagliflozin (JAN/USAN/INN)  <JP/US>
* Eliglustat
* D09893  Eliglustat (USAN/INN)
* D09894  Eliglustat tartrate (JAN/USAN)  <JP/US>
* D04768  Lonafarnib (JAN/USAN/INN)  <JP/US>
* D09017  Ticagrelor (JAN/USAN/INN)  <JP/US>
* Dabigatran
* D09707  Dabigatran (USAN/INN)
* D07144  Dabigatran etexilate (USAN/INN)
* D07082  Dabigatran etexilate mesylate (USAN); Dabigatran etexilate methanesulfonate (JAN)  <JP/US>
* D07086  Rivaroxaban (JAN/USAN/INN)  <JP/US>
* D03213  Apixaban (JAN/USAN/INN)  <JP/US>
* Edoxaban
* D09710  Edoxaban (USAN/INN)
* D09546  Edoxaban tosilate hydrate (JAN)  <JP/US>
* D11568  Edoxaban tosylate (USAN)
* Berotralstat
* D11673  Berotralstat (USAN/INN)
* D11674  Berotralstat hydrochloride (JAN/USAN)  <JP/US>
* D00297  Digitoxin (JAN/USP/INN)
* D00298  Digoxin (JP19/USP)  <JP/US>
* Metildigoxin
* D09847  Metildigoxin (INN); Medigoxin (BAN)
* D02587  Metildigoxin (JP19)  <JP>
* Ranolazine
* D05700  Ranolazine (USAN/INN)  <US>
* D05701  Ranolazine hydrochloride (USAN)
* D09572  Riociguat (JAN/USAN/INN)  <JP/US>
* D01213  Tolvaptan (JP19/USAN/INN)  <JP/US>
* Verapamil
* D02356  Verapamil (USAN/INN)
* D00619  Verapamil hydrochloride (JP19/USP)  <JP/US>
* Olmesartan
* D05246  Olmesartan (USAN/INN)
* D01204  Olmesartan medoxomil (JP19/USP)  <JP/US>
* Aliskiren
* D03208  Aliskiren (USAN/INN)
* D06412  Aliskiren fumarate (JAN/USAN)  <JP/US>
* Atorvastatin
* D07474  Atorvastatin (INN)
* D00887  Atorvastatin calcium anhydorous
* D02258  Atorvastatin calcium (USP); Atorvastatin calcium hydrate (JP19)  <JP/US>
* D11095  Atorvastatin calcium propylene glycol solvate  <US>
* D01966  Ezetimibe (JAN/USP/INN)  <JP/US>
* D00804  Ivermectin (JAN/USP/INN)  <JP/US>
* D10433  Vibegron (JAN/USAN/INN)  <JP/US>
* D03671  Deflazacort (USAN/INN)  <US>
* Azithromycin
* D07486  Azithromycin (INN)
* D02134  Azithromycin hydrate (JP19)  <JP/US>
* D06390  Azithromycin (USP)  <US>
* D02555  Posaconazole (JAN/USAN/INN)  <JP/US>
* Saquinavir
* D00429  Saquinavir (JAN/USP/INN)
* D01160  Saquinavir mesylate (USP); Saquinavir mesilate (JAN)
* D10428  Tenofovir alafenamide (USAN/INN)
* D10605  Tenofovir alafenamide fumarate (JAN/USAN)  <JP/US>
* Simeprevir
* D10081  Simeprevir (JAN/USAN)
* D10469  Simeprevir sodium (JAN)
* D10093  Asunaprevir (JAN/USAN)
* Daclatasvir
* D10065  Daclatasvir (USAN)
* D10105  Daclatasvir dihydrochloride (USAN); Daclatasvir hydrochloride (JAN)
* D10366  Sofosbuvir (JAN/USAN/INN)  <US>
* D10625  Elbasvir (JAN/USAN/INN)
* Grazoprevir
* D11565  Grazoprevir (USAN/INN)
* D10639  Grazoprevir (USAN); Grazoprevir hydrate (JAN)
* D10578  Ledipasvir and sofosbuvir  <JP/US>
* D10582  Dasabuvir, ombitasvir, paritaprevir and ritonavir
* D10745  Ombitasvir, paritaprevir and ritonavir
* D10827  Sofosbuvir and velpatasvir  <JP/US>
* D11014  Glecaprevir and pibrentasvir  <JP/US>
* D10882  Daclatasvir, asunaprevir and beclabuvir
* D10835  Emtricitabine and tenofovir alafenamide  <JP/US>
* D10755  Elvitegravir, cobicistat, emtricitabine and tenofovir alafenamide  <JP/US>
* D10836  Emtricitabine, rilpivirine and tenofovir alafenamide  <JP/US>
* D11382  Darunavir, cobicistat, emtricitabine and tenofovir alafenamide  <JP/US>
* Lenacapavir
* D12161  Lenacapavir (USAN/INN)
* D12162  Lenacapavir sodium (JAN/USAN)  <JP/US>
* Topotecan
* D08618  Topotecan (BAN)
* D02168  Topotecan hydrochloride (USAN); Nogitecan hydrochloride (JAN)  <JP/US>
* Nilotinib
* D08953  Nilotinib (USAN/INN)  <US>
* D06413  Nilotinib hydrochloride hydrate (JAN)  <JP/US>
* D12444  Nilotinib hydrochloride dihydrate (JAN)  <JP/US>
* D12854  Nilotinib laurylsulfate (USAN)
* D13008  Nilotinib D-tartrate (USAN)  <US>
* D13308  Nilotinib butanedisulfonate (USAN)
* Afatinib
* D09724  Afatinib (USAN/INN)
* D09733  Afatinib dimaleate (USAN); Afatinib maleate (JAN)  <JP/US>
* D02714  Everolimus (JAN/USAN/INN)  <JP/US>
* D00753  Sirolimus (JAN/USAN/INN)  <JP/US>
* Lapatinib
* D08108  Lapatinib (INN)
* D04024  Lapatinib ditosylate (USAN); Lapatinib tosilate hydrate (JAN)  <JP/US>
* D10927  Erdafitinib (JAN/USAN/INN)  <JP/US>
* Regorafenib
* D10138  Regorafenib (USAN/INN)
* D10137  Regorafenib hydrate (JAN)  <JP/US>
* Lenvatinib
* D09919  Lenvatinib (USAN/INN)
* D09920  Lenvatinib mesylate (USAN); Lenvatinib mesilate (JAN)  <JP/US>
* Nintedanib
* D10481  Nintedanib (USAN/INN)
* D10396  Nintedanib esylate (USAN); Nintedanib ethanesulfonate (JAN)  <JP/US>
* Gilteritinib
* D10709  Gilteritinib (USAN/INN)
* D10800  Gilteritinib fumarate (JAN/USAN)  <JP/US>
* Tazemetostat
* D11444  Tazemetostat (USAN/INN)
* D11485  Tazemetostat hydrobromide (JAN/USAN)  <JP/US>
* D10888  Relugolix (JAN/USAN/INN)  <JP/US>
* D00184  Cyclosporine (USP); Ciclosporin (JP19)  <JP/US>
* D10308  Baricitinib (JAN/USAN/INN)  <JP/US>
* D00570  Colchicine (JP19/USP)  <JP/US>
* D10915  Cannabidiol (JAN/USAN/INN)  <US>
* Citalopram
* D07704  Citalopram (USP/INN)
* D00822  Citalopram hydrobromide (USP)  <US>
* D07705  Citalopram hydrochloride
* Methadone
* D08195  Methadone (BAN)
* D02102  Methadone hydrochloride (JAN/USP)  <JP/US>
* Quinine
* D08460  Quinine (BAN)
* D01663  Quinine ethylcarbonate (JP19)
* D02261  Quinine hydrochloride hydrate (JP19)
* D02262  Quinine sulfate (USP); Quinine sulfate hydrate (JP19)  <US>
* D05681  Quinine ascorbate (USAN)
* D08461  Quinine dihydrochloride
* Indacaterol
* D09318  Indacaterol (USAN/INN)
* D09319  Indacaterol maleate (JAN/USAN)  <JP>
* D11009  Indacaterol acetate (JAN)
* D10505  Glycopyrronium bromide and indacaterol maleate  <JP>
* Cetirizine
* D07662  Cetirizine (INN)
* D00664  Cetirizine hydrochloride (JP19/USP)  <JP/US>
* D10897  Teneligliptin and canagliflozin  <JP>
* Temsavir
* D10734  Temsavir (USAN/INN)
* D10707  Fostemsavir (USAN)
* D10708  Fostemsavir tromethamine (USAN)  <US>
